Regulator: 17beta-hydroxy-5alpha-androstan-3-one
Type: small molecule
Organism: Homo sapiens
Identifier: CHEBI:16330

Targets:
17beta-hydroxy-5alpha-androstan-3-one (small molecule) up-regulates COMT (indirect). PMID 17612537
17beta-hydroxy-5alpha-androstan-3-one (small molecule) up-regulates AR by chemical activation. PMID 15861399